Reaction: uridine(20b) in tRNA (MNXM1090663) + NADH (MNXM10) = 5,6-dihydrouridine(20b) in tRNA (MNXM1090664) + NAD(+) (MNXM8)
Not balanced or not checked.
Compounds:
- uridine(20b) in tRNA (MNXM1090663; rheaG:13537)
- NADH (MNXM10; chebi:57945), C21H27N7O14P2, charge -2, SMILES NC(=O)C1=CN([C@@H]2O[C@H](COP(=O)([O-])OP(=O)([O-])OC[C@H]3O[C@@H](N4C=NC5=C4N=CN=C5N)[C@H](O)[C@@H]3O)[C@@H](O)[C@H]2O)C=CC1
- 5,6-dihydrouridine(20b) in tRNA (MNXM1090664; rheaG:13538)
- NAD(+) (MNXM8; chebi:57540), C21H26N7O14P2, charge -1, SMILES NC(=O)C1=CC=C[N+]([C@@H]2O[C@H](COP(=O)([O-])OP(=O)([O-])OC[C@H]3O[C@@H](N4C=NC5=C4N=CN=C5N)[C@H](O)[C@@H]3O)[C@@H](O)[C@H]2O)=C1

The same reaction in each source database:
- Rhea: 5,6-dihydrouridine(20b) in tRNA + NAD(+) = uridine(20b) in tRNA + NADH + H(+)

Names: tRNA-dihydrouridine(20a/20b) synthase [NAD(P)(+)]
EC numbers: 1.3.1.90 (tRNA-dihydrouridine(20a/20b) synthase [NAD(P)(+)])
Source identifiers: Rhea 53352
MetaNetX MNXR170041
